MNXR145466: Lysophospholipase L2 (2-acylglycerophosphoethanolamine, n-C16:0)

Reaction: hexadecanoate (MNXM108) + glycerophosphatidylethanolamine (MNXM1364224) + H(+) (MNXM1) = 2-hexadecanoyl-sn-glycero-3-phosphoethanolamine (MNXM34810) + H2O (WATER)
Mass and charge balanced.
Compounds:
- hexadecanoate (MNXM108; chebi:7896), C16H31O2, charge -1, SMILES CCCCCCCCCCCCCCCC(=O)[O-]
- glycerophosphatidylethanolamine (MNXM1364224; chebi:52330), C5H14NO6P, charge 0, SMILES NCCOP(=O)(O)OCC(O)CO
- H(+) (MNXM1; mnx:PROTON), H, charge 1, SMILES [H+]
- 2-hexadecanoyl-sn-glycero-3-phosphoethanolamine (MNXM34810; chebi:131743), C21H44NO7P, charge 0, SMILES CCCCCCCCCCCCCCCC(=O)O[C@H](CO)COP(=O)(O)OCCN
- H2O (WATER; mnx:WATER), H2O, charge 0, SMILES [H]O[H]
EC numbers: 3.1.1.5 (lysophospholipase)

The same reaction in each source database:
- BiGG LPLIPAL2E160 (Lysophospholipase L2 (2-acylglycerophosphoethanolamine, n-C16:0)): Sn-Glycero-3-phosphoethanolamine + H+ + Hexadecanoate (n-C16:0) = 2-Acyl-sn-glycero-3-phosphoethanolamine (n-C16:0) + H2O H2O
- VMH LPLIPAL2E160: Water + 2-Acyl-sn-glycero-3-phosphoethanolamine (n-C16:0) => h + Hexadecanoate (n-C16:0) + sn-Glycero-3-phosphoethanolamine
